PS1145
Rattus norvegicus, Comparative Toxicogenomics Database, MeSH C456319

Interactions in context:
- PS1145 inhibits the reaction [sodium arsenite results in increased cleavage of and results in increased activity of CASP3 protein] (PMID 19616567)
- PS1145 inhibits the reaction [sodium arsenite results in increased phosphorylation of CHUK protein] (PMID 19616567)
- PS1145 inhibits the reaction [sodium arsenite results in increased phosphorylation of IKBKB protein] (PMID 19616567)
- PS1145 inhibits the reaction [sodium arsenite results in increased cleavage of PARP1 protein] (PMID 19616567)

Effects on cell and tissue processes:
- PS1145 inhibits the reaction [fenvalerate results in increased apoptotic process], in Hepatocytes, Cell Line, Transformed (PMID 30307764)
- PS1145 inhibits the reaction [fenvalerate results in increased necrotic cell death], in Hepatocytes, Cell Line, Transformed (PMID 30307764)
- PS1145 inhibits the reaction [[fenvalerate affects reactive oxygen species metabolic process] which results in increased abundance of Reactive Oxygen Species], in Hepatocytes, Cell Line, Transformed (PMID 30307764)
